RHEA:32923: sn-glycero-3-phospho-(1'-sn-glycerol) + H2O = sn-glycerol 3-phosphate + glycerol + H(+)

Left side:
- sn-glycero-3-phospho-(1'-sn-glycerol) [sn-glycero-3-phospho-(1'-sn-glycerol)(1−)]: CHEBI:64717; formula C6H14O8P, charge -1; SMILES O=P([O-])(OC[C@H](O)CO)OC[C@@H](O)CO
- H2O [water]: CHEBI:15377; formula H2O, charge 0; SMILES O
Right side:
- sn-glycerol 3-phosphate [sn-glycerol 3-phosphate(2−)]: CHEBI:57597; formula C3H7O6P, charge -2; SMILES O=P([O-])([O-])OC[C@H](O)CO
- glycerol: CHEBI:17754; formula C3H8O3, charge 0; SMILES OCC(O)CO
- H(+) [hydron]: CHEBI:15378; formula H, charge 1; SMILES [H+]
Reaction SMILES (left to right): O=P([O-])(OC[C@H](O)CO)OC[C@@H](O)CO.[H]O[H]>>O=P([O-])([O-])OC[C@H](O)CO.OCC(O)CO.[H+]
Status: approved, chemically balanced.
